Possible Homo sapiens genes, matched automatically to the figure's text: TLR3, TLR4, MYD88, PELI1, IRAK4, PELI2, IRAK2, IRAK1, PELI3, TRAF3, TRAF6, IRF3

Caption: Peli1 mediates IKK activation by the TRIF-dependent TLR pathway. Based on the signaling adaptors, TLR signaling can be classified into two major pathways: the MyD88- and TRIF-dependent pathways. TLR3 is the only TLR that exclusively signals through TRIF, whereas TLR4 signals through both TRIF and MyD88. The rest of the TLRs, as well as IL-1R, signal through MyD88. An important mechanism of TLR signaling is K63 type ubiquitination of signaling adaptors, including TRAF6, RIP1 and TRAF3, which mediate activation of downstream signaling events. Activation of IKK/NF-κB by the TRIF-dependent TLR pathway, but not that of the MyD88 pathway, depends on Peli1. Peli1 functions by mediating ubiquitination of RIP1 and, thereby, activating IKK and NF-κB. The TRAF3-regulated signaling pathway may crosstalk with the RIP1 pathway through induction of Peli1 gene expression and TBK1-/IKKε-mediated Peli1 activation. IKK, IκB kinase; Peli1, Pelle-interacting protein 1; RIP1, receptor-interacting protein 1; TCR, T-cell receptor; TLR, Toll-like receptor.
Paper: Peli: a family of signal-responsive E3 ubiquitin ligases mediating TLR signaling and T-cell tolerance. Wei Jin, et al. Cell Mol Immunol. 2012 Mar;9(2):113-122. PMC4002811, F2
Pathway figure: Peli1 mediates IKK activation by the TRIF-dependent TLR pathway
